A KEGG ortholog group

[Pathways]
  Autophagy - other (map04136)
  Autophagy - yeast (map04138)
  Mitophagy - yeast (map04139)
  Autophagy - animal (map04140)
  mTOR signaling pathway (map04150)
  Longevity regulating pathway - worm (map04212)
  Alzheimer disease (map05010)
  Amyotrophic lateral sclerosis (map05014)
  Huntington disease (map05016)
  Spinocerebellar ataxia (map05017)
  Pathways of neurodegeneration - multiple diseases (map05022)

[Functional classification]
  KEGG Orthology (KO) > Brite Hierarchies > Protein families: metabolism > Protein kinases
  KEGG Orthology (KO) > Brite Hierarchies > Protein families: genetic information processing > Membrane trafficking
  KEGG Orthology (KO) > Brite Hierarchies > Protein families: genetic information processing > Mitochondrial biogenesis
  Enzymes > 2. Transferases > 2.7  Transferring phosphorus-containing groups > 2.7.11  Protein-serine/threonine kinases > 2.7.11.1  non-specific serine/threonine protein kinase
  Protein kinases > Serine/threonine kinases: Other > ULK family [OT]
  Membrane trafficking > Autophagy > Autophagosome formation proteins > Atg1 complex
  Mitochondrial biogenesis > Mitochondrial quality control factors > Mitophagy factors > Parkin-independent mechanism factors

This ortholog is serine/threonine-protein kinase ULK2.
KEGG ortholog K08269
Symbol: ULK2, ATG1
EC: 2.7.11.1

[Genes in model organisms]
  Homo sapiens (human): ULK3, ULK1, ULK2
  Mus musculus (house mouse): Ulk2
  Drosophila melanogaster (fruit fly): Atg1
  Caenorhabditis elegans (nematode): unc-51
  Saccharomyces cerevisiae (budding yeast): ATG1
  Arabidopsis thaliana (thale cress): AT2G37840, AT3G53930
  Rattus norvegicus (rat): Ulk2
  Danio rerio (zebrafish): ulk2
  Schizosaccharomyces pombe (fission yeast): atg1
  Oryza sativa japonica (Japanese rice): 9268534

[Cross-references]
  COG: COG0515

[References]
  Matsuura A et al. Apg1p, a novel protein kinase required for the autophagic process in Saccharomyces cerevisiae. Gene 192:245-50 (1997) PMID:9224897
  Tal R et al. Aup1p, a yeast mitochondrial protein phosphatase homolog, is required for efficient stationary phase mitophagy and cell survival. J Biol Chem 282:5617-24 (2007) doi:10.1074/jbc.M605940200
  Lee EJ and Tournier C. The requirement of uncoordinated 51-like kinase 1 (ULK1) and ULK2 in the regulation of autophagy. Autophagy 7:689-95 (2011) doi:10.4161/auto.7.7.15450
